Category: non-Hodgkin lymphoma
Organism: Homo sapiens
Source: UniProt tissue, tissue

Members (2):
- HEMGN, RGS1